Organism: Bacillus cereus (strain AH820)

Member: Phospho-N-acetylmuramoyl-pentapeptide-transferase, gene mraY (BCAH820_3928), UniProt B7JK01, EC 2.7.8.13
  UDP-N-acetyl-alpha-D-muramoyl-L-alanyl-gamma-D-glutamyl-meso-2,6-diaminopimeloyl-D-alanyl-D-alanine + di-trans,octa-cis-undecaprenyl phosphate = di-trans,octa-cis-undecaprenyl diphospho-N-acetyl-alpha-D-muramoyl-L-alanyl-D-glutamyl-meso-2,6-diaminopimeloyl-D-alanyl-D-alanine + UMP [RHEA:28386]
  Cofactors: Mg(2+)
  Location: Cell membrane; Multi-pass membrane protein
  Function: Catalyzes the initial step of the lipid cycle reactions in the biosynthesis of the cell wall peptidoglycan: transfers peptidoglycan precursor phospho-MurNAc-pentapeptide from UDP-MurNAc-pentapeptide onto the lipid carrier undecaprenyl phosphate, yielding undecaprenyl-pyrophosphoryl-MurNAc-pentapeptide, known as lipid I.
  Evidence for the pathway: by sequence model
Member: UDP-N-acetylmuramate--L-alanine ligase, gene murC (BCAH820_4805), UniProt B7JS63, EC 6.3.2.8
  UDP-N-acetyl-alpha-D-muramate + L-alanine + ATP = UDP-N-acetyl-alpha-D-muramoyl-L-alanine + ADP + phosphate + H(+) [RHEA:23372]
  Location: Cytoplasm
  Function: Cell wall formation.
  Evidence for the pathway: by sequence model
Member: UDP-N-acetylmuramoylalanine--D-glutamate ligase, gene murD (BCAH820_3927), UniProt B7JK00, EC 6.3.2.9
  UDP-N-acetyl-alpha-D-muramoyl-L-alanine + D-glutamate + ATP = UDP-N-acetyl-alpha-D-muramoyl-L-alanyl-D-glutamate + ADP + phosphate + H(+) [RHEA:16429]
  Location: Cytoplasm
  Function: Cell wall formation. Catalyzes the addition of glutamate to the nucleotide precursor UDP-N-acetylmuramoyl-L-alanine (UMA).
  Evidence for the pathway: by sequence model

Pathway: peptidoglycan biosynthesis (cell wall biogenesis) in Bacillus cereus (strain AH820).
